A drug

Properties
- Formula: C19H23ClN2
- Exact mass: 314.1550
- Mol weight: 314.85

Efficacy
- Antidepressant, Serotonin-noradrenaline reuptake inhibitor (SNRI)

Targets
- SLC6A4 (HTT)
- SLC6A2 (NAT1)

Pathways of the targets
- Synaptic vesicle cycle (hsa04721)
- Serotonergic synapse (hsa04726)

Metabolism
- Enzyme: CYP2D6; CYP1A2, CYP3A4, CYP2C19

Class
- Neuropsychiatric agent
- DG01730  Non-selective monoamine reuptake inhibitor
- DG01728  Tricyclic antidepressant
- Metabolizing enzyme substrate
- DG01892  CYP1A2 substrate
- DG01639  CYP2C19 substrate
- DG01644  CYP2D6 substrate
- DG01633  CYP3A/CYP3A4 substrate
- DG02913  CYP3A4 substrate

The drug described above: Clomipramine (INN)
KEGG drug D07727
Also called: Anafranil (TN)

Classification
- Anatomical Therapeutic Chemical (ATC) classification > N NERVOUS SYSTEM > N06 PSYCHOANALEPTICS > N06A ANTIDEPRESSANTS > N06AA Non-selective monoamine reuptake inhibitors > N06AA04 Clomipramine
- Drug groups > Neuropsychiatric agent > DG01730  Non-selective monoamine reuptake inhibitor > DG00929  Clomipramine
- Drug groups > Neuropsychiatric agent > DG01728  Tricyclic antidepressant > DG00929  Clomipramine
- Drug groups > Metabolizing enzyme substrate > DG01892  CYP1A2 substrate > DG00929  Clomipramine
- Drug groups > Metabolizing enzyme substrate > DG01639  CYP2C19 substrate > DG00929  Clomipramine
- Drug groups > Metabolizing enzyme substrate > DG01644  CYP2D6 substrate > DG00929  Clomipramine
- Drug groups > Metabolizing enzyme substrate > DG01633  CYP3A/CYP3A4 substrate > DG02913  CYP3A4 substrate > DG00929  Clomipramine
- Target-based classification of drugs > Transporters > Solute carrier family > SLC6 > SLC6A2 (NAT1)
- Target-based classification of drugs > Transporters > Solute carrier family > SLC6 > SLC6A4 (HTT)
- Drug metabolizing enzymes and transporters [br08309.html] > Drug metabolizing enzymes

Comment
- Same as: C06918
- ATC code: N06AA04
- Chemical structure group: DG00929
- Product (DG00929): D00811<JP/US>

Cross-references
- CAS: 303-49-1
- PubChem: 51092023
- PDB-CCD: CXX[PDBj]
- LigandBox: D07727
- NIKKAJI: J8.630D
